Methanogenesis from CO(2) in Methanococcus vannielii (strain ATCC 35089 / DSM 1224 / JCM 13029 / OCM 148 / SB)

Class: One-carbon metabolism

Sub-pathway: 5,10-methenyl-5,6,7,8-tetrahydromethanopterin from CO(2)
Step 3 of 3: Methenyltetrahydromethanopterin cyclohydrolase, gene mch (Mevan_0507), UniProt A6UPJ2, EC 3.5.4.27
  5,10-methenyl-5,6,7,8-tetrahydromethanopterin + H2O = N(5)-formyl-5,6,7,8-tetrahydromethanopterin + H(+) [RHEA:19053]
  Location: Cytoplasm
  Evidence for the pathway: by sequence model

Sub-pathway: 5,10-methylene-5,6,7,8-tetrahydromethanopterin from 5,10-methenyl-5,6,7,8-tetrahydromethanopterin (coenzyme F420 route)
Step 1 of 1: F420-dependent methylenetetrahydromethanopterin dehydrogenase, gene mtd (Mevan_1360), UniProt A6URY5, EC 1.5.98.1
  5,10-methylenetetrahydromethanopterin + oxidized coenzyme F420-(gamma-L-Glu)(n) + 2 H(+) = 5,10-methenyl-5,6,7,8-tetrahydromethanopterin + reduced coenzyme F420-(gamma-L-Glu)(n) [RHEA:16721]
  Evidence for the pathway: by sequence model

Sub-pathway: 5,10-methylene-5,6,7,8-tetrahydromethanopterin from 5,10-methenyl-5,6,7,8-tetrahydromethanopterin (hydrogen route)
Step 1 of 1: 5,10-methenyltetrahydromethanopterin hydrogenase, gene hmd (Mevan_1132), UniProt A6URB0, EC 1.12.98.2
  5,10-methenyl-5,6,7,8-tetrahydromethanopterin + H2 = 5,10-methylenetetrahydromethanopterin + H(+) [RHEA:20017]
  Evidence for the pathway: by sequence model

Sub-pathway: methyl-coenzyme M from 5,10-methylene-5,6,7,8-tetrahydromethanopterin
Step 2 of 2: Tetrahydromethanopterin S-methyltransferase subunit B, gene mtrB (Mevan_0876), UniProt A6UQK9, EC 7.2.1.4
  5-methyl-5,6,7,8-tetrahydromethanopterin + coenzyme M + 2 Na(+)(in) = 5,6,7,8-tetrahydromethanopterin + methyl-coenzyme M + 2 Na(+)(out) [RHEA:53492]
  Location: Cell membrane; Single-pass membrane protein
  Function: Part of a complex that catalyzes the formation of methyl-coenzyme M and tetrahydromethanopterin from coenzyme M and methyl-tetrahydromethanopterin. This is an energy-conserving, sodium-ion translocating step.
  Evidence for the pathway: by sequence model
Step 2 of 2: Tetrahydromethanopterin S-methyltransferase subunit C, gene mtrC (Mevan_0875), UniProt A6UQK8, EC 7.2.1.4
  5-methyl-5,6,7,8-tetrahydromethanopterin + coenzyme M + 2 Na(+)(in) = 5,6,7,8-tetrahydromethanopterin + methyl-coenzyme M + 2 Na(+)(out) [RHEA:53492]
  Location: Cell membrane; Multi-pass membrane protein
  Evidence for the pathway: by sequence model
Step 2 of 2: Tetrahydromethanopterin S-methyltransferase subunit E, gene mtrE (Mevan_0873), UniProt A6UQK6, EC 7.2.1.4
  5-methyl-5,6,7,8-tetrahydromethanopterin + coenzyme M + 2 Na(+)(in) = 5,6,7,8-tetrahydromethanopterin + methyl-coenzyme M + 2 Na(+)(out) [RHEA:53492]
  Location: Cell membrane; Multi-pass membrane protein
  Function: Part of a complex that catalyzes the formation of methyl-coenzyme M and tetrahydromethanopterin from coenzyme M and methyl-tetrahydromethanopterin. This is an energy-conserving, sodium-ion translocating step.
  Evidence for the pathway: by sequence model
Step 2 of 2: Tetrahydromethanopterin S-methyltransferase subunit H, gene mtrH (Mevan_0880), UniProt A6UQL3, EC 7.2.1.4
  5-methyl-5,6,7,8-tetrahydromethanopterin + coenzyme M + 2 Na(+)(in) = 5,6,7,8-tetrahydromethanopterin + methyl-coenzyme M + 2 Na(+)(out) [RHEA:53492]
  Function: Part of a complex that catalyzes the formation of methyl-coenzyme M and tetrahydromethanopterin from coenzyme M and methyl-tetrahydromethanopterin. This is an energy-conserving, sodium-ion translocating step. MtrH catalyzes the transfer of the methyl group from methyl-tetrahydromethanopterin to the corrinoid prosthetic group of MtrA.
  Evidence for the pathway: by sequence model
